Malonyl-CoA biosynthesis in Streptococcus pyogenes serotype M18 (strain MGAS8232)

Class: Lipid metabolism

Sub-pathway: malonyl-CoA from acetyl-CoA
Step 1 of 1: Acetyl-coenzyme A carboxylase carboxyl transferase subunit beta, gene accD (spyM18_1816), UniProt Q8NZN5, EC 2.1.3.15
  N(6)-carboxybiotinyl-L-lysyl-[protein] + acetyl-CoA = N(6)-biotinyl-L-lysyl-[protein] + malonyl-CoA [RHEA:54728]
  Cofactors: Zn(2+)
  Location: Cytoplasm
  Function: Component of the acetyl coenzyme A carboxylase (ACC) complex. Biotin carboxylase (BC) catalyzes the carboxylation of biotin on its carrier protein (BCCP) and then the CO(2) group is transferred by the transcarboxylase to acetyl-CoA to form malonyl-CoA.
  Evidence for the pathway: by sequence model
